Ponce-de-Léon2013 - Genome scale metabolic model for Blattabacterium cuenoti (iMP240) (BioModels MODEL1311070000): Glycolysis/Gluconeogenesis
Organism: Blattabacterium cuenoti
9 reactions and 11 genes.

1. enolase, EC 4.2.1.11
   D-Glycerate 2-phosphate_C3H4O7P ⇌ H2O_H2O + Phosphoenolpyruvate_C3H2O6P  (cytosol)
   Genes: BLBBGE_264

2. fructose-bisphosphatase, EC 3.1.3.11
   D-Fructose 1,6-bisphosphate_C6H10O12P2 + H2O_H2O → D-Fructose 6-phosphate_C6H11O9P + Phosphate_HO4P  (cytosol)
   Genes: BLBBGE_509

3. glyceraldehyde-3-phosphate dehydrogenase, EC 1.2.1.12
   Glyceraldehyde 3-phosphate_C3H5O6P + Nicotinamide adenine dinucleotide_C21H26N7O14P2 + Phosphate_HO4P ⇌ 3-Phospho-D-glyceroyl phosphate_C3H4O10P2 + H+_H + Nicotinamide adenine dinucleotide - reduced_C21H27N7O14P2  (cytosol)
   Genes: BLBBGE_043

4. phosphoglycerate kinase, EC 2.7.2.3
   3-Phospho-D-glycerate_C3H4O7P + ATP_C10H12N5O13P3 ⇌ 3-Phospho-D-glyceroyl phosphate_C3H4O10P2 + ADP_C10H12N5O10P2  (cytosol)
   Genes: BLBBGE_294

5. fructose-bisphosphate aldolaseA, EC 4.1.2.13
   D-Fructose 1,6-bisphosphate_C6H10O12P2 ⇌ Dihydroxyacetone phosphate_C3H5O6P + Glyceraldehyde 3-phosphate_C3H5O6P  (cytosol)
   Genes: BLBBGE_476

6. fructose-bisphosphate aldolaseB, EC 4.1.2.13
   D-Fructose 1-phosphate_C6H11O9P ⇌ Dihydroxyacetone phosphate_C3H5O6P + D-Glyceraldehyde_C3H6O3  (cytosol)
   Genes: BLBBGE_476

7. triose-phosphate isomerase, EC 5.3.1.1
   Dihydroxyacetone phosphate_C3H5O6P ⇌ Glyceraldehyde 3-phosphate_C3H5O6P  (cytosol)
   Genes: BLBBGE_104

8. pyruvate dehydrogenase, EC 1.2.1.-
   Coenzyme A_C21H32N7O16P3S + Nicotinamide adenine dinucleotide_C21H26N7O14P2 + Pyruvate_C3H3O3 → Acetyl-CoA_C23H34N7O17P3S + CO2_CO2 + Nicotinamide adenine dinucleotide - reduced_C21H27N7O14P2  (cytosol)
   Genes: BLBBGE_099 and BLBBGE_098 and BLBBGE_147 and BLBBGE_446

9. phosphoglycerate mutase, EC 5.4.2.1
   D-Glycerate 2-phosphate_C3H4O7P ⇌ 3-Phospho-D-glycerate_C3H4O7P  (cytosol)
   Genes: BLBBGE_231